# Roseolovirus DNA replication origin-binding helicase
KEGG ortholog K26880
Symbol: U73

Functional classification:
KEGG Orthology (KO) > Not Included in Pathway or Brite > Unclassified: genetic information processing > Viral proteins
